MNXR200753: reaction in the MetaNetX namespace

Reaction: tauroallocholate [side 1] + 2 Na(+) [side 1] = tauroallocholate [side 2] + 2 Na(+) [side 2]
Mass and charge balanced. Transport between compartments.
Compounds:
- tauroallocholate (MNXM1370778; chebi:191406), C26H44NO7S, charge -1, SMILES C[C@H](CCC(=O)NCCS(=O)(=O)[O-])[C@H]1CC[C@H]2[C@@H]3[C@H](O)C[C@H]4C[C@H](O)CC[C@]4(C)[C@H]3C[C@H](O)[C@]12C
- Na(+) (MNXM27; chebi:29101), Na, charge 1, SMILES [Na+]

The same reaction in each source database:
- Rhea 51840: tauroallocholate(out) + 2 Na(+)(out) = tauroallocholate(in) + 2 Na(+)(in)
